WIF1 (WNT inhibitory factor 1)
Signalling relations curated in SPIKE. Organism: Homo sapiens.

- Downstream: WIF1 inhibits (-) WNT. Extracted automatically from Kegg XML filespath:hsa04310 [Rubin 2010, PMID 20197388] [Schaniel 2011, PMID 21652676]